cyclase
KEGG ortholog K05555
Symbol: actIV
EC: 4.-.-.-

[Reactions catalysed]
* 7,9,12-Octaketide intermediate 3 <=> Octaketide bicyclic intermediate + H2O (R09305)

[Pathways]
* Biosynthesis of type II polyketide products (map01057)
* Metabolic pathways (map01100)
* Biosynthesis of secondary metabolites (map01110)

[Modules]
* Type II polyketide backbone biosynthesis, acyl-CoA + malonyl-CoA => polyketide (M00778)

[Functional classification]
* KEGG Orthology (KO) > Brite Hierarchies > Protein families: metabolism > Polyketide biosynthesis proteins
* Enzymes > 4. Lyases > 4.- > 4.-.- > 4.-.-.-
* Polyketide biosynthesis proteins > Polyketide synthase (PKS) > Type II PKS > C7-C12 cyclized polyketide type > Octaketide PKS

[Cross-references]
* RN: R09305
* COG: COG0491

[References]
* Hopwood DA. Genetic Contributions to Understanding Polyketide Synthases. Chem Rev 97:2465-2498 (1997) doi:10.1021/cr960034i
